Regulon: Fur regulon
Species: Desulfomicrobium baculatum DSM 4028
Database: RegPrecise 3
Biological process: Iron homeostasis
Effector: Iron ion, (Fe2+)
Regulator family: FUR
Regulog: Fur - Desulfovibrionales
Regulator type: Transcription factor
Regulation mode: repressor
Size: 1 genes in 1 operons
Method: comparative genomics reconstruction; positions are relative to the first gene's start codon

Regulated operons:
Operon copA
  Site: ACCAATTTGTTTTTCAA at -183 (score 3.9)
  copA (Dbac_3067): Lead, cadmium, zinc and mercury transporting ATPase (EC 3.6.3.3) (EC 3.6.3.5); Copper-translocating P-type ATPase (EC 3.6.3.4)
